limonene degradation III (to perillate)

Source: MetaCyc pathway diagram

Identifier: PWY-6526

Processes:
1. (4R)-limonene + O2 + H+ + NADH => H2O + NAD+ + (4R)-perillyl alcohol
   catalysed by: limonene hydroxylase
2. (4R)-perillyl alcohol + NAD+ => H+ + NADH + (4R)-perillyl aldehyde
   catalysed by: perillyl alcohol dehydrogenase
3. NADH + O2 + (4R)-perillyl aldehyde => H2O + (4R)-perillate + NAD+
   catalysed by: perillyl aldehyde monooxygenase
